hexadecanoic acid:fatty acid omega-hydroxylase
KEGG reaction R09451

## Equation
Hexadecanoic acid + [Reduced NADPH---hemoprotein reductase] + Oxygen <=> 16-Hydroxypalmitate + [Oxidized NADPH---hemoprotein reductase] + H2O

## Compounds
  H2O (C00001, H2O)
  Oxygen (C00007, O2)
  Hexadecanoic acid (C00249, C16H32O2)
  [Reduced NADPH---hemoprotein reductase] (C03024)
  [Oxidized NADPH---hemoprotein reductase] (C03161)
  16-Hydroxypalmitate (C18218, C16H32O3)

## Substrate-product pairs
  Hexadecanoic acid / 16-Hydroxypalmitate (RC00797)

## Pathways
  Cutin, suberine and wax biosynthesis (map00073)
  Metabolic pathways (map01100)

## Enzymes
  long-chain fatty acid omega-monooxygenase (EC 1.14.14.80)
  (EC 1.14.-.-)

## Orthologs
  fatty acid omega-hydroxylase (CYP86A4S, K15398): Arabidopsis CYP86A4, CYP86A7, CYP86A8, CYP86A2
  long-chain fatty acid omega-monooxygenase (CYP704B1, K20495): Arabidopsis CYP704B1

## Cross-references
  RHEA: 40202
